One subsystem of iECIAI1_1343, a genome-scale metabolic model of Escherichia coli IAI1: 1 reaction and 2 genes.
The model file names no subsystems; reactions are grouped by the subsystem or pathway that their identifiers have in BiGG, VMH, KEGG or MetaCyc, so a group may be only a fragment of its pathway.

1. HCO3 equilibration reaction, EC 4.2.1.1
   CO2 + H2O <=> H+ + Bicarbonate  (cytosol)
   Genes: can or cynT
   Rhea 10749, 10748; KEGG R10092, R00132; MetaNetX MNXR100482

Genes: can, cynT

Subsystem: Butanoate metabolism